Reaction: H2O + 2-Hydroxy-4-(2-oxo-1,3-dihydro-2H-inden-1-ylidene)but-2-enoic acid <-> Pyruvate + 1-Formyl-2-indanone (SABIO-RK)